CMK1 (SGD:S000001910)
Organism: Saccharomyces cerevisiae S288C
Type: Gene Ontology causal activity model

Annotated activities:
- CMK1 has calcium/calmodulin-dependent protein kinase activity [direct assay: PMID 2061341]
- CMK1 acts in signal transduction [mutant phenotype: PMID 11743609]
- CMK1 has protein kinase activity [high throughput direct assay: PMID 16319894]
Other statements:
- CMK1 (located in cytoplasm) [direct assay: PMID 9756868]